# IL23R
Organism: Homo sapiens
Protein name: Interleukin-23 receptor

Receptors in cell-cell communication lists:
- IL12RB1 (Interleukin-12 receptor subunit beta-1): listed by Cellinker (via LIANA)
- JAK2 (Tyrosine-protein kinase JAK2): listed by Cellinker (via LIANA)